MNXR167075: averantin hydroxylase

Reaction: reduced [NADPH--hemoprotein reductase] (MNXM1090405) + O2 (MNXM735438) + (1'S)-averantin (MNXM8323) = oxidized [NADPH--hemoprotein reductase] (MNXM1090406) + (1'S,5'R)-5'-hydroxyaverantin (MNXM741541) + H2O (WATER)
Not balanced or not checked.
Compounds:
- reduced [NADPH--hemoprotein reductase] (MNXM1090405; rheaG:11964)
- O2 (MNXM735438; chebi:15379), O2, charge 0, SMILES O=O
- (1'S)-averantin (MNXM8323; chebi:77899), C20H19O7, charge -1, SMILES CCCCC[C@H](O)C1=C(O)C=C2C(=O)C3=C(C(=O)C2=C1O)C(O)=CC([O-])=C3
- oxidized [NADPH--hemoprotein reductase] (MNXM1090406; rheaG:11965)
- (1'S,5'R)-5'-hydroxyaverantin (MNXM741541; chebi:71536), C20H20O8, charge 0, SMILES C[C@@H](O)CCC[C@H](O)C1=C(O)C=C2C(=O)C3=C(C(=O)C2=C1O)C(O)=CC(O)=C3
- H2O (WATER; mnx:WATER), H2O, charge 0, SMILES [H]O[H]
EC numbers: 1.14.14.116 (averantin hydroxylase)

The same reaction in each source database:
- Rhea 35575: (1'S)-averantin + reduced [NADPH--hemoprotein reductase] + O2 = (1'S,5'R)-5'-hydroxyaverantin + oxidized [NADPH--hemoprotein reductase] + H2O
